UMOD
Organism: Homo sapiens
Protein name: Uromodulin

Receptors in cell-cell communication lists:
TRPM6 (Transient receptor potential cation channel subfamily M member 6): listed by ConnectomeDB2025; PMID 30139743